Subunit: RPS19
Organism: Homo sapiens

Complexes listed under this subunit:
1. HT_DM_Cluster271: PRPF4, NEMF, RPS19 [Compleat; PMID 22036573]
2. HT_DM_Cluster18: RIOK3, NUDT21, CYP3A4, C1S, CYP3A5, CYP3A7, TBXAS1, FMO4, FMO3, GK, RPS19, FMO5, METAP1, HNRNPK, FMO1, GK2, MESD, SAMTOR, TNR, FMO2, PUS3, CYP3A43, PIH1D1 [Compleat; PMID 22036573]